Pathway figure: Complement pathways
Paper: Complement System in Lung Disease. Pankita H. Pandya, et al. Am J Respir Cell Mol Biol. 2014 Oct;51(4):467-473. PMC4189484, Figure 1
Candidate Homo sapiens genes, from OCR of the figure and alias matching: C5, C9, C7, C3, C8A, C8B, C6, C8G

Caption: Complement pathways. Three pathways are known to activate the complement cascade. The classical pathway is initiated through binding of C1q protein to Fc receptor on the antibody–antigen complex. Activation of the lectin pathway is mediated through mannose-binding lectin that binds mannose (carbohydrates) on pathogens’ surface. Alternative pathway act as an amplification loop by spontaneously hydrolyzing C3 to initiate complement activation. All three pathways converge to form C3 convertase, which downstream leads to assembly of C5 converatase, thus forming membrane attack complex (MAC), which results in cell death. The complement pathways can be regulated at the level of C3 and C5 convertases or at MAC.
